# MAGEA12
Organism: Homo sapiens
Identifier: P43365
Protein name: Melanoma-associated antigen 12

Regulation collected from pathway and interaction resources:
- Signalling regulators without a cited paper, each activates MAGEA12: BMX [Wang]
- hsa-miR-34a targets the mRNA of MAGEA12 [miRTarBase; PMID 21177782]
- Binding partners, no direction known: C16orf87 [HuRI, IntAct; PMID 25416956, 32296183]; CLIP4 [HuRI, IntAct; PMID 25416956, 32296183]; FNDC11 [HuRI, IntAct; PMID 25416956, 32296183]; MTFR1L [HINT, IntAct; PMID 26871637, 25416956]; NANOS2 [HuRI, IntAct; PMID 25416956, 31515488, 32296183]; STAT5A [HPRD, SPIKE; PMID 16189514]

Intercellular roles and location: intracellular